Source: MetaCyc pathway diagram

Processes:
1. cyclic-2,3-O-oxalyl-L-threonate => cyclic- 3,4-O-oxalyl-L-threonate
2. H2O + cyclic- 3,4-O-oxalyl-L-threonate => 4-O-oxalyl-L-threonate + H+
   catalysed by: cyclic-oxalyl-L-threonate hydrolase
3. H2O + 4-O-oxalyl-L-threonate => oxalate + L-threonate + H+
   catalysed by: 4-O-oxalyl-L-threonate esterase [extracellular region]
4. L-threonate => L-tartrate
5. L-ascorbate + hydrogen peroxide + H+ => L-dehydro-ascorbate + 2 H2O + L-ascorbate
   catalysed by: L-ascorbate peroxidase
6. O2 + 2 L-dehydro-ascorbate => 2 cyclic-2,3-O-oxalyl-L-threonate + 2 H+

The pathway described above is: L-ascorbate degradation III

Identifier: PWY-6960
